ZNF157 (Homo sapiens): relations recorded in Comparative Toxicogenomics Database
Gene-to-gene relations here were derived automatically, often by joining two papers through a shared chemical. They need not mean that one gene acts on the other.

ZNF157 has its expression controlled by INS [PMID 28628672].
ZNF157 is affected by 3-isobutyl-1-methyl-7H-xanthine [PMID 28628672]; 5-aza-2'-deoxycytidine [PMID 21856257]; aflatoxin B1 [PMID 30157460]; arsenite(3-) [PMID 23974009]; benzo[a]pyrene [PMID 27901495]; bisphenol A [PMID 28628672]; dexamethasone [PMID 28628672]; indometacin [PMID 28628672]; niclosamide [PMID 36318118]; sodium arsenite [PMID 29301061].